MNXR184249: adenosylcobalamin/alpha-ribazole phosphatase

Reaction: Coalpha-[alpha-(adenin-7-yl)]-Cobeta-adenosylcobamide + phosphate = Coalpha-[alpha-(adenin-9-yl)]-Cobeta-adenosylcobamide 5'-phosphate + H2O
Mass and charge balanced.
Compounds:
- Coalpha-[alpha-(adenin-7-yl)]-Cobeta-adenosylcobamide (MNXM160653; seedM:cpd33274), C68H94CoN21O17P, charge -1, SMILES CC1=C2N3C(=C(CCC(N)=O)[C@]2(C)CC(N)=O)C=C2[N+]4=C(C(C)=C5N6[C@@H]7[C@H](CC(N)=O)[C@]5(C)CCC(=O)NC[C@@H](C)OP(=O)([O-])O[C@H]5[C@@H](O)[C@H](O[C@@H]5CO)[N+]5=CN(C8=NC=NC(N)=C85)[Co-3]364(C[C@H]3O[C@@H](N4C=NC5=C(N)N=CN=C54)[C@H](O)[C@@H]3O)[N+]3=C1[C@@H](CCC(N)=O)[C@](C)(CC(N)=O)[C@]73C)[C@@H](CCC(N)=O)C2(C)C
- phosphate (MNXM9; chebi:43474), HO4P, charge -2, SMILES [H]OP(=O)([O-])[O-]
- Coalpha-[alpha-(adenin-9-yl)]-Cobeta-adenosylcobamide 5'-phosphate (MNXM818837; seedM:cpd32631), C68H93CoN21O20P2, charge -3, SMILES CC1=C2N3C(=C(CCC(N)=O)[C@]2(C)CC(N)=O)C=C2[N+]4=C(C(C)=C5N6[C@@H]7[C@H](CC(N)=O)[C@]5(C)CCC(=O)NC[C@@H](C)OP(=O)([O-])O[C@H]5[C@@H](O)[C@H](O[C@@H]5COP(=O)([O-])[O-])[N+]5=CN(C8=NC=NC(N)=C85)[Co-3]364(C[C@H]3O[C@@H](N4C=NC5=C(N)N=CN=C54)[C@H](O)[C@@H]3O)[N+]3=C1[C@@H](CCC(N)=O)[C@](C)(CC(N)=O)[C@]73C)[C@@H](CCC(N)=O)C2(C)C
- H2O (WATER; mnx:WATER), H2O, charge 0, SMILES [H]O[H]
EC numbers: 3.1.3.73 (adenosylcobalamin/alpha-ribazole phosphatase)

The same reaction in each source database:
- MetaCyc RXN-19310: Coalpha-[alpha-(adenin-9-yl)]-Cobeta-adenosylcobamide 5'-phosphate + H2O => Coalpha-[alpha-(adenin-7-yl)]-Cobeta-adenosylcobamide + phosphate
- ModelSEED rxn41787: H2O + Coalpha-[alpha-(adenin-9-yl)]-Cobeta-adenosylcobamide 5'-phosphate = Phosphate + Coalpha-[alpha-(adenin-7-yl)]-Cobeta-adenosylcobamide
